Cardioprotective signaling by ischemic and pharmacologic pre-conditioning (PC) and post-conditioning (PoC)
Hexokinases and Cardioprotection. Guillaume Calmettes, et al. J Mol Cell Cardiol. ;0:107-115. PMC4268312, F1

Overview of cardioprotective signaling by ischemic and pharmacologic pre-conditioning (PC) and post-conditioning (PoC). ROS-dependent PKCε activation (often triggered by ROS originating from mitochondria due to mitoKATP channel or transient low conductance mPTP opening) or other pathways such as adenosine receptor (AdR) stimulation lead to activation of the RISK pathway, initiating a signaling cascade that suppresses the massive ROS burst during reperfusion and prevents long-lasting mPTP opening. The Akt component of the RISK pathway enhances HK2 binding to mitochondria, contributing to an improved metabolic profile during prolonged ischemia and reduced ROS burst upon reperfusion characteristic of the cardioprotected state. Various activators (-A) and inhibitors (-I) of these steps are indicated. AR, adrenergic receptors; BkR, bradykinin receptors; OpR, opiate receptors; CsA, cyclosporine A; 5HD, 5-hydroxydecanoate; PI3K, phosphoinositol-3-kinase.

Text mining of the figure suggests these Homo sapiens genes: PC, AR, PIK3CB, POMC, ERCC8, CSH1, HSPA9, PRKCI, PRKCA, PRKCE, ADRA1A, ADRA1B, ADRA1D, ADRA2A, ADRA2B, ADRA2C, PIK3CA, PIK3CD, PIK3CG, PIK3R3, PIK3R4, PIK3R5, PIK3R6, PIK3R1, PIK3R2
